The DUF805 or PF05656 (DUF805) Family (TC 9.B.124)

Transporter Classification Database family. Class 9: Incompletely Characterized Transport Systems; subclass 9.B: Putative transport proteins.

The DUF805 family consists of small proteins (~ 110 to 180aas) with 3 or 4 TMSs. In E. coli, YhaH and YhaI are homologous proteins that are encoded by adjacent genes. They may encode a complete transport system as is often the case with SMR members of the DMT superfamily which can be either homodimeric or heterodimeric. In the latter case, the two homologoous genes usually map next to each other (Jack et al. 2001).